BMPR1A+ACVR2B
Organism: Homo sapiens

Ligands in cell-cell communication lists:
1. BMP2 (Bone morphogenetic protein 2): listed by CellChatDB v2, CellPhoneDB v5, ICELLNET v2; BMP signalling; secreted signaling; KEGG: hsa04350; Signaling by BMP; ligand-receptor; Cytokine: TGF; PMID 26893264, 22710174, 18436533
2. BMP4 (Bone morphogenetic protein 4): listed by CellChatDB v2, CellPhoneDB v5, ICELLNET v2; BMP signalling; secreted signaling; KEGG: hsa04350; Signaling by BMP; ligand-receptor; Cytokine: TGF; PMID 26893264, 22710174, 18436533
3. BMP5 (Bone morphogenetic protein 5): listed by CellChatDB v2, CellPhoneDB v5, ICELLNET v2; BMP signalling; secreted signaling; KEGG: hsa04350; Signaling by BMP; ligand-receptor; Cytokine: TGF; PMID 26893264, 22710174, 27481709
4. BMP6 (Bone morphogenetic protein 6): listed by CellChatDB v2, CellPhoneDB v5, ICELLNET v2; BMP signalling; secreted signaling; KEGG: hsa04350; Signaling by BMP; ligand-receptor; Cytokine: TGF; PMID 26893264, 22710174, 27481709
5. BMP7 (Bone morphogenetic protein 7): listed by CellChatDB v2, CellPhoneDB v5, ICELLNET v2; BMP signalling; secreted signaling; KEGG: hsa04350; Signaling by BMP; ligand-receptor; Cytokine: TGF; PMID 26893264, 22710174, 27481709
6. BMP8A (Bone morphogenetic protein 8A): listed by CellChatDB v2, CellPhoneDB v5, ICELLNET v2; BMP signalling; secreted signaling; KEGG: hsa04350; Signaling by BMP; ligand-receptor; Cytokine: TGF; PMID 26893264, 22710174, 27481709
7. GDF5 (Growth/differentiation factor 5): listed by CellChatDB v2, CellPhoneDB v5, ICELLNET v2; BMP signalling; secreted signaling; KEGG: hsa04350; Signaling by Growth differentiation factor; ligand-receptor; Cytokine: TGF; PMID 26893264, 22710174, 27481709
8. GDF7 (Growth/differentiation factor 7): listed by CellChatDB v2, CellPhoneDB v5, ICELLNET v2; BMP signalling; secreted signaling; KEGG: hsa04350; Signaling by Growth differentiation factor; ligand-receptor; Cytokine: TGF; PMID 26893264, 22710174, 27481709
9. BMP8B (Bone morphogenetic protein 8B): listed by CellChatDB v2, ICELLNET v2; BMP signalling; secreted signaling; KEGG: hsa04350; Cytokine: TGF; PMID 26893264, 27481709
10. GDF6 (Growth/differentiation factor 6): listed by CellChatDB v2, ICELLNET v2; BMP signalling; secreted signaling; KEGG: hsa04350; Cytokine: TGF; PMID 26893264, 27481709